Possible Homo sapiens genes, matched automatically to the figure's text: LHCGR, HSD3B1

Caption: Hypothesis concerning cystic follicle (CF) formation in the pig. Ovarian development and ovulation are mainly regulated by gonadotrophins via an endocrine pathway. Firstly, FSH stimulates expression of inhibin α and betaglycan in granulosa cells in the ovary, which increases the synthesis of estrogen through upregulation of 3β-HSD. Estrogen leads to LH-induced ovulation through increased expression of LH receptor (A). However, if synthesis of FSH is insufficient in the pituitary, ovulation could fail, and cystic follicles could form due to decreased expression of inhibin α and betaglycan (B).
Paper: Downregulation of the expression of inhibin α subunit and betaglycan in porcine cystic follicles. Chunqiang WANG, et al. J Vet Med Sci. 2015 Nov;77(11):1419-1425. PMC4667659, F7
Pathway figure: Hypothesis concerning cystic follicle (CF) formation in the pig
